serotonin and melatonin biosynthesis
Source: HumanCyc, through Pathway Commons. Organism: Homo sapiens.
These relations were computed from reaction records, so a cited paper may support only one of the underlying steps.

Network:
- Each of 2-amino-3-(4-chlorophenyl)propanoic acid, iron(2+), L-tryptophan zwitterion affects TPH1 [PMID 7986090].
- AANAT catalyses a step that precedes the step catalysed by ASMT [PMID 7989373, 8397829, 8661026, 10722724, 20688166].
- DDC catalyses a step that precedes the step catalysed by AANAT [PMID 1540578, 2590185, 8661026, 10722724, 14466899].
- TPH1 catalyses a step that precedes the step catalysed by DDC [PMID 1540578, 2590185, 7986090, 10872454, 12379098, 12511643 and 1 more].
- TPH2 catalyses a step that precedes the step catalysed by DDC [PMID 1540578, 2590185, 10872454, 12379098, 12511643, 14466899 and 1 more].
- (6R)-5,6,7,8-tetrahydrobiopterin is consumed under control of TPH1 [PMID 7986090]; TPH2 [PMID 12511643, 19816759].
- N-acetylserotonin is consumed under control of ASMT [PMID 7989373, 8397829, 20688166].
- serotonin(1+) is consumed under control of AANAT [PMID 8661026, 10722724].
- acetyl-CoA(4-) is consumed under control of AANAT [PMID 8661026, 10722724, 13084583].
- L-tryptophan zwitterion is consumed under control of TPH1 [PMID 7986090, 10872454, 12379098, 12511643]; TPH2 [PMID 10872454, 12379098, 12511643, 19816759].
- 5-hydroxy-L-tryptophan zwitterion is consumed under control of DDC [PMID 1540578, 2590185, 14466899].
- S-adenosyl-L-methionine zwitterion is consumed under control of ASMT [PMID 7989373, 20688166].
- (6R)-5,6,7,8-tetrahydrobiopterin is used to produce 5-hydroxy-L-tryptophan zwitterion.
- N-acetylserotonin is used to produce melatonin [PMID 7989373, 8397829]; S-adenosyl-L-homocysteine zwitterion [PMID 7989373].
- serotonin(1+) is used to produce N-acetylserotonin, coenzyme A(4-) [PMID 8661026].
- acetyl-CoA(4-) is used to produce N-acetylserotonin [PMID 8661026]; coenzyme A(4-) [PMID 34392, 676035, 1121274, 1127438, 1339386, 1358203 and 233 more].
- L-tryptophan zwitterion is used to produce 5-hydroxy-L-tryptophan zwitterion [PMID 10872454, 12379098, 12511643].
- 5-hydroxy-L-tryptophan zwitterion is used to produce serotonin(1+) [PMID 1540578, 2590185].
- S-adenosyl-L-methionine zwitterion is used to produce melatonin [PMID 7989373]; S-adenosyl-L-homocysteine zwitterion [PMID 14705, 657528, 1508200, 1556110, 2585022, 2758725 and 350 more].
- AANAT controls production of N-acetylserotonin [PMID 8661026, 10722724]; coenzyme A(4-) [PMID 8661026, 10722724, 13084583].
- ASMT controls production of melatonin [PMID 7989373, 8397829, 20688166]; S-adenosyl-L-homocysteine zwitterion [PMID 7989373, 20688166].
- DDC controls production of serotonin(1+) [PMID 1540578, 2590185, 14466899].
- TPH1 controls production of 5-hydroxy-L-tryptophan zwitterion [PMID 7986090, 10872454, 12379098, 12511643].
- TPH2 controls production of 5-hydroxy-L-tryptophan zwitterion [PMID 10872454, 12379098, 12511643, 19816759].
- (6R)-5,6,7,8-tetrahydrobiopterin reacts with L-tryptophan zwitterion.
- N-acetylserotonin reacts with S-adenosyl-L-methionine zwitterion [PMID 7989373].
- serotonin(1+) reacts with acetyl-CoA(4-) [PMID 8661026].

Genes (5): AANAT, ASMT, DDC, TPH1, TPH2
Small molecules (12): (6R)-5,6,7,8-tetrahydrobiopterin; 2-amino-3-(4-chlorophenyl)propanoic acid; 5-hydroxy-L-tryptophan zwitterion; L-tryptophan zwitterion; N-acetylserotonin; S-adenosyl-L-homocysteine zwitterion; S-adenosyl-L-methionine zwitterion; acetyl-CoA(4-); coenzyme A(4-); iron(2+); melatonin; serotonin(1+)